perillic acid
Rattus norvegicus, Comparative Toxicogenomics Database, MeSH C078706

Effects on cell and tissue processes:
- [paclobutrazol affects terpene metabolic process] which results in decreased abundance of perillic acid, in Urine (PMID 35298131)
